PIGG, phosphatidylinositol glycan anchor biosynthesis, class G (Macaca mulatta)

Lipid-related gene in the LIPID MAPS Proteome Database (LMP014545). Gene ID 714088. UniProt F7HKG1.

Map Location: chromosome:1
KEGG pathways: Glycosylphosphatidylinositol(GPI)-anchor biosynthesis
GO function: CP2 mannose-ethanolamine phosphotransferase activity (IEA)
GO process: GPI anchor biosynthetic process (IEA)
GO component: endoplasmic reticulum (IEA); membrane (IEA)
Domains: Alkaline phosphatase-like, alpha/beta/alpha; Alkaline-phosphatase-like, core domain; Type I phosphodiesterase/nucleotide pyrophosphatase/phosphate transferase